MNXR136207: isohexadecanoyl-glycerol-3-phosphate O-acyltransferase

Reaction: fa6coa (MNXM5746) + sn-glycerol 3-phosphate (MNXM66) = CoA (MNXM727276) + 1-isohexadecanoyl-sn-glycerol 3-phosphate (MNXM9621)
Not balanced or not checked.
Compounds:
- fa6coa (MNXM5746; seedM:cpd11441)
- sn-glycerol 3-phosphate (MNXM66; chebi:57597), C3H7O6P, charge -2, SMILES O=P([O-])([O-])OC[C@H](O)CO
- CoA (MNXM727276; chebi:57287), C21H32N7O16P3S, charge -4, SMILES CC(C)(COP(=O)([O-])OP(=O)([O-])OC[C@H]1O[C@@H](N2C=NC3=C2N=CN=C3N)[C@H](O)[C@@H]1OP(=O)([O-])[O-])[C@@H](O)C(=O)NCCC(=O)NCCS
- 1-isohexadecanoyl-sn-glycerol 3-phosphate (MNXM9621; seedM:cpd15676)
EC numbers: 2.3.1.15 (glycerol-3-phosphate 1-O-acyltransferase)

The same reaction in each source database:
- ModelSEED rxn10210 (isohexadecanoyl-glycerol-3-phosphate O-acyltransferase): Glycerol-3-phosphate + fa6coa = CoA + 1-isohexadecanoyl-sn-glycerol 3-phosphate
